anaerobic ribonucleoside-triphosphate reductase activating protein
KEGG ortholog K04068
Symbol: nrdG
EC: 1.97.1.4

[Reactions catalysed]
* S-Adenosyl-L-methionine + Dihydroflavodoxin + Protein glycine <=> 5'-Deoxyadenosine + L-Methionine + Flavodoxin semiquinone + Protein glycin-2-yl radical (R04710)

[Functional classification]
* KEGG Orthology (KO) > Not Included in Pathway or Brite > Unclassified: metabolism > Enzymes with EC numbers
* Enzymes > 1. Oxidoreductases > 1.97  Other oxidoreductases > 1.97.1  Sole sub-subclass for oxidoreductases that do not belong in the other subclasses > 1.97.1.4  [formate-C-acetyltransferase]-activating enzyme

[Genes in model organisms]
* Escherichia coli K-12 MG1655: nrdG
* Pseudomonas aeruginosa PAO1: PA2726

[Cross-references]
* COG: COG0602
* GO: 0008862

[References]
* Sun X et al. Generation of the glycyl radical of the anaerobic Escherichia coli ribonucleotide reductase requires a specific activating enzyme. J Biol Chem 270:2443-6 (1995) PMID:7852304
* Ofer A et al. Implications of the inability of Listeria monocytogenes EGD-e to grow anaerobically due to a deletion in the class III NrdD ribonucleotide reductase for its use as a model laboratory strain. J Bacteriol 193:2931-40 (2011) doi:10.1128/JB.01405-10
